Binding of inhibitor, NADH-ubiquinone oxidoreductase (complex I)
Key event 888, AOP-Wiki

Level of organisation: Molecular
Cell type: eukaryotic cell
Component: process mitochondrial electron transport, NADH to ubiquinone (GO:0006120), object NADH-ubiquinone oxidoreductase chain 1 (PR:000031316), action decreased
Downstream events: Inhibition, NADH-ubiquinone oxidoreductase  (complex I)
Taxa (evidence): human (high), rat (high), mouse (high)

Part of:
- Inhibition of the mitochondrial complex I of nigro-striatal neurons leads to parkinsonian motor deficits (AOP 3, as molecular initiating event)
- Mitochondrial complex inhibition leading to liver injury (AOP 273, as molecular initiating event)
- Inhibition of complex I of the electron transport chain leading to chemical induced Fanconi syndrome (AOP 276, as molecular initiating event)

How it works:
Electron transport through the mitochondrial respiratory chain (oxidative phosphorylation) is mediated by five multimeric complexes (I–V) that are embedded in the mitochondrial inner membrane (Fig. 1). NADH-ubiquinone oxidoreductase is the Complex I (CI) of electron transport chain (ETC). It is a large assembly of proteins that spans the inner mitochondrial membrane. In mammals, it is composed of about 45-47 protein subunits (human 45) of which 7 are encoded by the mitochondrial genome (ND1, ND2, ND3, ND4, ND4L, ND5, and ND6) and the remainder by the nuclear genome (Greenamyre, 2001). CI oxidizes NADH elevating the NAD+/NADH ratio by transferring electrons via a flavin mononucleotide (FMN) cofactor and several iron-sulfur centers to ubiquinone (Friedrich et al., 1994) (Fig. 1). Binding of an inhibitor to CI inhibits the NADH–ubiquinone oxido-reductase activity, i.e. blocks the electron transfer. Recent studies suggest that a wide variety of CI inhibitors share a common binding domain at or close to the ubiquinone reduction site (Ino et al., 2003). Furthermore, the structural factors required for inhibitory actions have been characterized on the basis of structure-activity relationships (Miyoshi, 1998, Hideto, 1998). Based on molecular docking simulations, in silico models mimicking the binding of chemicals to the pocket of NADH ubiquinone oxidoreductase have been created according to the crystal structure of mitochondrial CI. To investigate the ability of chemicals to bind to the active pocket, around 100 individual docking simulations have been performed. These confirmed the possible site of interaction between the chemical and the pocket of CI. In particular, Miao YJ and coworkers recently investigated the IC50 values of 24 chemicals (annonaceous acetogenins) for inhibition of mitochondrial CI (Miao et al., 2014).
Based on their binding sites, CI inhibitors are classified as follows (Degli Esposti, 1998) (Fig. 2): (i) type A inhibitors are antagonists of fully oxidized ubiquinone binding; (ii) type B inhibitors displace the partially reduced ubisemiquinone intermediate; (iii) type C inhibitors are antagonists of the fully reduced ubiquinol product. The affinity of the different types of CI inhibitors to their diverse CI binding sites is described in the paragraph Evidence for Chemical Initiation of this Molecular Initiating Event (see below) in the context of a specific type of inhibitor.
Fig. 1. The electron transport chain in the mitochondrion. CI (NADH-coenzyme Q reductase or NADH dehydrogenase) accepts electrons from NADH and serves as the link between glycolysis, the citric acid cycle, fatty acid oxidation and the electron transport chain. Complex II also known as succinate-coenzyme Q reductase or succinate dehydrogenase, includes succinate dehydrogenase and serves as a direct link between the citric acid cycle and the electron transport chain. The coenzyme Q reductase or Complex III transfers the electrons from CoQH2 to reduce cytochrome c which is the substrate for Complex IV (cytochrome c reductase). Complex IV transfers the electrons from cytochrome c to reduce molecular oxygen into water. Finally, this gradient is used by the ATP synthase complex (Complex V) to make ATP via oxidative phosphorylation. mtDNA: mitochondrial DNA; nDNA: nuclear DNA.
Fig. 2. Schematic representation of CI and proposed inhibition binding sites by inhibitors of class A, B and C. Nicotinamide adenine dinucleotide (NADH, reduced and NAD, oxidized), flavin mononucleotide (FMN) and Ubiquinone (Q) (taken from Haefeli, 2012).

How it is measured or detected:
Two different types of approaches have been used. The first is to measure binding as such, and the corresponding assays are described below; the second is to infer binding indirectly from assays that quantify e.g. CI activity and to assume that the activity can only be altered upon binding. The second type of approach is dealt with in the chapter entitled KE1: Inhibition of NADH ubiquinone oxidoreductase (complex I). However, it has to be noted here that indirect assays can lead to wrong conclusions. For instance, some compounds may trigger oxidative stress without actually binding to CI. Such compounds, by triggering the generation of reactive oxygen species (ROS), may damage CI protein components, thus causing a reduction of CI activity.
Measurement of binding by quantitative autoradiography
To assess binding of an inhibitor at the rotenone binding site of CI in tissues (e.g. in the substantia nigra or in the striatum), the standard approach is to quantify the displacement of a radioactively labelled ligand of this binding site by the toxicant under evaluation. Most commonly, binding of [3H]-labeled dihydrorotenone (DHR) is measured and compared in control tissue and treated tissue. Binding of this rotenone-derivative is detected by autoradiography. Unselective binding is determined by measurement of [3H]-DHR binding in the presence of an excess of unlabeled rotenone. Since a rotenone-derivative is used for the assay, only CI inhibitors that bind to the rotenone-binding site in CI are detected. This was observed for e.g., meperdine, amobarbital, or MPP+. This method allows a spatial resolution of CI expression and the mapping of the binding of a competitive inhibitor on CI.
The method can be used for (a) in vitro measurements and for (b) ex vivo measurements:
a) In vitro measurements. Tissues are embedded in a matrix for cutting by a cryostat. The tissue slices are then mounted onto slides. For the binding experiment, they are incubated with the test compound in the presence of labeled [3H]-DHR. Then the tissue slices are washed and prepared for autoradiographic detection (Greenamyre et al. 1992; Higgins and Greenamyre, 1996). b) Ex vivo measurements. As rotenone can pass the blood brain barrier, the in vitro method was further extended for in vivo labeling of CI in the brains of living animals, and detection of binding after preparation of the tissue from such animals. Animals are exposed to test compounds and [3H]-DHR is applied intraventricularly for 2-6 h before the brain is dissected and arranged for the preparation of tissue slices (Talpade et al. 2000). In untreated animals, this method allows a precise spatial resolution of the expression pattern of CI. In animals with impaired CI activity, either as a result of CI deficiencies, or upon treatment with CI inhibitors, the assay allows an assessment of the degree of CI inhibition.
Complex I Enzyme Activity (Colorimetric)
The analysis of mitochondrial OXPHOS CI enzyme activity can be performed using human, rat, mouse and bovine cell and tissue extracts (abcam: http://www.abcam.com/complex-i-enzyme-activity-microplate-assay-kit-colorimetric-ab109721). Capture antibodies specific for CI subunits are pre-coated in the microplate wells. Samples are added to the microplate wells which have been pre-coated with a specific capture antibody. After the target has been immobilized in the well, CI activity is determined by following the oxidation of NADH to NAD+ and the simultaneous reduction of a dye which leads to increased absorbance at OD=450 nm. By analyzing the enzyme's activity in an isolated context, outside of the cell and free from any other variables, an accurate measurement of the enzyme's functional state can be evaluated.

Taxonomic applicability:
CI has a highly conserved subunit composition across species, from lower organisms to mammals (Cardol, 2011). Fourteen subunits are considered to be the minimal structural requirement for physiological functionality of the enzyme. These units are well conserved among bacterial (E. coli), human (H. sapiens), and Bovine (B. taurus) (Vogel et al., 2007b; Ferguson, 1994). However, the complete structure of CI is reported to contain between 40 to 46 subunits and the number of subunits differs, depending on the species (Gabaldon 2005; Choi et al., 2008). In vertebrates CI consists of at least 46 subunits (Hassinen, 2007), particularly, in humans 45 subunits have been described (Vogel et al, 2007b). Moreover, enzymatic and immunochemical evidence indicate a high degree of similarity between mammalian and fungal counterparts (Lummen, 1998). Mammalian CI structure and activity have been characterized in detail (Vogel et al., 2007a; Vogel et al., 2007b), referring to different human organs including the brain. There is also a substantial amount of studies describing CI in human muscles, brain, liver, as well as bovine heart (Janssen et al., 2006; Mimaki et al. 2012) (Okun et al., 1999).

References:
Betarbet R, Sherer TB, MacKenzie G, Garcia-Osuna M, Panov AV, Greenamyre JT. (2000). Chronic systemic pesticide exposure reproduces features of Parkinson's disease. Nat Neurosci 3:1301-1306.
Cardol, P., (2011) Mitochondrial NADH:ubiquinone oxidoreductase (complex I) in eukaryotes: A highly conserved subunit composition highlighted by mining of protein databases Biochimica et Biophysica Acta 1807, 1390–1397.
Choi WS., Kruse S.E., Palmiter R, Xia Z., (2008) Mitochondrial complex I inhibition is not required for dopaminergic neuron death induced by rotenone, MPP, or paraquat. PNAS, 105, 39, 15136-15141.
Degli Esposti (1998) Inhibitors of NADH-ubiquinone reductase: an overview Biochimica et Biophysica Acta 1364-222-235.
Desplats P, Patel P, Kosberg K, Mante M, Patrick C, Rockenstein E, Fujita M, Hashimoto M, Masliah E. (2012). Combined exposure to Maneb and Paraquat alters transcriptional regulation of neurogenesis-related genes in mice models of Parkinson’s disease. Mol Neurodegener 7:49.
Fendel U, Tocilescu MA, Kerscher S, Brandt U. (2008) Exploring the inhibitor binding pocket of respiratory complex I.Biochim Biophys Acta. 2008, 1777(7-8):660-5.
Ferguson SJ. Similarities between mitochondrial and bacterial electron transport with particular reference to the action of inhibitors. Biochem Soc Trans. 1994 Feb;22(1):181-3.
Friedrich T, van Heek P, Leif H, Ohnishi T, Forche E, Kunze B, Jansen R, TrowitzschKienast W, Hofle G & Reichenbach H (1994) Two binding sites of inhibitors in NADH: ubiquinone oxidoreductase (complex I). Relationship of one site with the ubiquinone-binding site of bacterial glucose:ubiquinone oxidoreductase. Eur J Biochem 219(1–2): 691–698.
Gabaldon, T., Rainey, D., Huynen, M.A. (2005) Tracing the evolution of a large protein complex in the eukaryotes, NADH:ubiquinone oxidoreductase (Complex I), J. Mol. Biol. 348; 857–870.
Greenamyre, J T., Sherer, T.B., Betarbet, R., and Panov A.V. (2001) Critical Review Complex I and Parkinson’s Disease Life, 52: 135–141.
Greenamyre JT, Higgins DS, Eller RV (1992) Quantitative autoradiography of dihydrorotenone binding to complex I of the electron transport chain. J Neurochem. 59(2):746-9.
Grivennikova, V.G., Maklashina, E.O., E.V. Gavrikova, A.D. Vinogradov (1997) Interaction of the mitochondrial NADH-ubiquinone reductase with rotenone as related to the enzyme active/inactive transition Biochim. Biophys. Acta, 1319 (1997), pp. 223–232.
Haefeli, RH (2012) Molecular Effects of Idebenone. Doctoral thesis http://edoc.unibas.ch/19016/1/Molecular_Effects_of_Idebenone_Roman_Haefeli.pdf.
Hassinen I (2007) Regulation of Mitochondrial Respiration in Heart Muscle. In Mitochondria – The Dynamic Organelle Edited by Schaffer & Suleiman. Springer ISBN-13: 978-0-387-69944-8.
Hideto M. Structure–activity relationships of some complex I inhibitors. Biochimica et Biophysica Acta 1364 _1998. 236–244.
Higgins DS Jr1, Greenamyre JT. (1996). [3H]dihydrorotenone binding to NADH: ubiquinone reductase (complex I) of the electron transport chain: an autoradiographic study. J Neurosci. 1996 Jun 15;16(12):3807-16.
Ichimaru, N., Murai, M., Kakutani, N., Kako, J., Ishihara, A., Nakagawa, Y., … Miyoshi, H. (2008). Synthesis and Characterization of New Piperazine-Type Inhibitors for Mitochondrial NADH-Ubiquinone Oxidoreductase (Complex I). Biochemistry, 47(40), 10816–10826.
Ino T, Takaaki N, Hideto M. Characterization of inhibitor binding sites of mitochondrial complex I using fluorescent inhibitor. Biochimica et Biophysica Acta 1605 (2003) 15– 20.
Janssen RJ, Nijtmans LG, van den Heuvel LP, Smeitink JA. Mitochondrial complex I: structure, function and pathology. J Inherit Metab Dis. 2006 Aug;29(4):499-515.
Keeney PM, Xie J,Capaldi RA,Bennett JP Jr. (2006) Parkinson's disease brain mitochondrial complex I has oxidatively damaged subunits and is functionally impaired and misassembled. J Neurosci. 10;26(19):5256-64.
Lin CJ, Lee CC, Shih YL, Lin CH, Wang SH, Chen TH, Shih CM. (2012). Inhibition of Mitochondria- and Endoplasmic Reticulum Stress-Mediated Autophagy Augments Temozolomide-Induced Apoptosis in Glioma Cells. PLoS ONE 7:e38706.
Lümmen, P., (1998) Complex I inhibitors as insecticides and acaricides1, Biochimica et Biophysica Acta (BBA) - Bioenergetics, Volume 1364, Issue 2, Pages 287-296.
Majander A, Finel M, Wikstrom M. (1994) Diphenyleneiodonium inhibits reduction of iron–sulfur clusters in the mitochondrial NADH–ubiquinone oxidoreductase (complex I) J Biol Chem. 269:21037–21042.
Miao YJ, Xu XF, Xu F, Chen Y, Chen JW, Li X. (2014) The structure-activity relationships of mono-THF ACGs on mitochondrial complex I with a molecular modelling study. Nat Prod Res.28(21):1929-35.
Mimaki M, Wang X, McKenzie M, Thorburn DR, Ryan MT. Understanding mitochondrial complex I assembly in health and disease. Biochim Biophys Acta. 2012 Jun;1817(6):851-62. doi: 10.1016/j.bbabio.2011.08.010.
Miyoshi H. Structure-activity relationships of some complex I inhibitors. Biochim Biophys Acta. 1998, 6:236-244.
Okun, J.G, Lümmen, P and Brandt U., (1999) Three Classes of Inhibitors Share a Common Binding Domain in Mitochondrial Complex I (NADH:Ubiquinone Oxidoreductase) J. Biol. Chem. 274: 2625-2630. doi:10.1074/jbc.274.5.2625.
Ramsay R., Krueger MJ., Youngster SK., Gluck MR., Casida J.E. and Singer T.P. Interaction of 1-Methyl-4-Phenylpyridinium Ion (MPP+) and Its Analogs with the Rotenone/Piericidin Binding Site of NADH Dehydrogenase. Journal of Neurochemistry, 1991, 56: 4, 1184–1190.
Sava V, Velasquez A, Song S, Sanchez-Ramos J. (2007). Dieldrin elicits a widespread DNA repair and antioxidative response in mouse brain. J Biochem Mol Toxicol 21:125-135.
Schuler, F. and Casida, JE. (2001) Functional coupling of PSST and ND1 subunits in NADH:ubiquinone oxidoreductase established by photoaffinity labeling, Biochimica et Biophysica Acta (BBA) - Bioenergetics, Volume 1506, Issue 1, 2 July 2001, Pages 79-87, ISSN 0005-2728, https://doi.org/10.1016/S0005-2728(01)00183-9.
Talpade DJ, Greene JG, Higgins DS Jr, Greenamyre JT (2000) In vivo labeling of mitochondrial complex I (NADH:ubiquinone oxidoreductase) in rat brain using [(3)H]dihydrorotenone. J Neurochem. 75(6):2611-21.
Vogel R.O., van den Brand M.A., Rodenburg R.J., van den Heuvel L.P., Tsuneoka M., Smeitink J.A., Nijtmans L.G. (2007a). Investigation of the complex I assembly chaperones B17.2L and NDUFAF1 in a cohort of CI deficient patients. Mol. Genet. Metab. 91:176–182.
Vogel, R.O. Smeitink, J.A. Nijtmans L.G. (2007b) Human mitochondrial complex I assembly: a dynamic and versatile process Biochim. Biophys. Acta, 1767-. 1215–1227.
Zharova, TV, and Vinogradov, A.(1997) A competitive inhibition of the mitochondrial NADH-ubiquinone oxidoreductase (Complex I) by ADP-ribose. Biochimica et Biophysica Acta, 1320:256-64.